Regulon: PerR regulon
Organism: Desulfohalobium retbaense DSM 5692
Source: RegPrecise 3
Regulator type: Transcription factor
Regulation mode: repressor
Size: 3 genes in 3 operons
Method: comparative genomics reconstruction; positions are relative to the first gene's start codon
Biological process: Peroxide stress response
Regulator family: FUR
Regulator locus tag: Dret_0141
Regulog: PerR - Desulfovibrionales

Regulated operons:
- Dret_0248. Site: GATAGGAATAATTATTATT at -53 (score 5.7). Genes: Dret_0248: conserved hypothetical protein.
- perR. Site: TATAGTAATAATTATCAAT at -39 (score 5). Genes: perR (Dret_0141): Peroxide stress regulator PerR, FUR family.
- rbr. Site: AATCGTAACCATTGTTATT at -49 (score 4.9). Genes: rbr (Dret_1205): Rubrerythrin.
